Reaction: glycolate:acceptor 2-oxidoreductase
KEGG reaction R00476

[Equation]
Glycolate + Acceptor <=> Glyoxylate + Reduced acceptor

[Compounds]
Acceptor (C00028)
Reduced acceptor (C00030)
Glyoxylate (C00048, C2H2O3)
Glycolate (C00160, C2H4O3)

[Substrate-product pairs]
Glyoxylate / Glycolate (RC00042)

[Pathways]
Glyoxylate and dicarboxylate metabolism (map00630)
Metabolic pathways (map01100)
Microbial metabolism in diverse environments (map01120)

[Enzymes]
glycolate dehydrogenase (EC 1.1.99.14)

[Orthologs]
glycolate dehydrogenase FAD-linked subunit (glcD, K00104): E. coli glcD
glycolate dehydrogenase FAD-binding subunit (glcE, K11472): E. coli glcE
glycolate dehydrogenase iron-sulfur subunit (glcF, K11473): E. coli glcF

[Cross-references]
RHEA: 21267
